Hsa_circ_0110757 upregulates ITGA1 to facilitate temozolomide resistance in glioma by suppressing hsa-miR-1298-5p
Hsa_circ_0110757 upregulates ITGA1 to facilitate temozolomide resistance in glioma by suppressing hsa-miR-1298-5p. Haoyu Li, et al. Cell Death Dis. 2021 Mar;12(3):252. PMC7935991, Fig. 7

Hsa_circ_0110757 is overexpressed in TMZ-resistant glioma and can effectively sponge hsa-miR-1298-5p to increase the expression of ITGA1. ITGA1 excites the PI3K/AKT signaling pathway, inhibits apoptosis and promotes TMZ resistance in glioma cells.

Automatic matches of the figure's words to Homo sapiens gene names (unchecked): PIK3CA, PIK3CG, PIK3R3, PIK3R4, PIK3CB, PIK3CD, PIK3R5, PIK3R6, ITGA1
